MNXR206486: reaction in the MetaNetX namespace

Reaction: H(+) [side 1] + pyridoxal [side 1] + ADP [side 1] + phosphate [side 1] = pyridoxal [side 2] + ATP [side 1] + H2O [side 1]
Mass and charge balanced. Transport between compartments.
Compounds:
- H(+) (MNXM1; mnx:PROTON), H, charge 1, SMILES [H+]
- pyridoxal (MNXM311; chebi:17310), C8H9NO3, charge 0, SMILES CC1=C(O)C(C=O)=C(CO)C=N1
- ADP (MNXM40333; chebi:456216), C10H12N5O10P2, charge -3, SMILES NC1=NC=NC2=C1N=CN2[C@@H]1O[C@H](COP(=O)([O-])OP(=O)([O-])[O-])[C@@H](O)[C@H]1O
- phosphate (MNXM9; chebi:43474), HO4P, charge -2, SMILES [H]OP(=O)([O-])[O-]
- ATP (MNXM3; chebi:30616), C10H12N5O13P3, charge -4, SMILES NC1=NC=NC2=C1N=CN2[C@@H]1O[C@H](COP(=O)([O-])OP(=O)([O-])OP(=O)([O-])[O-])[C@@H](O)[C@H]1O
- H2O (WATER; mnx:WATER), H2O, charge 0, SMILES [H]O[H]

The same reaction in each source database:
- VMH PYDXabc: Water [cytosol] + ATP [cytosol] + Pyridoxal [extracellular] => h [cytosol] + ADP [cytosol] + hydrogenphosphate [cytosol] + Pyridoxal [cytosol]
- VMH PYDXabcpp: Water [cytosol] + ATP [cytosol] + Pyridoxal [periplasm] => h [cytosol] + ADP [cytosol] + hydrogenphosphate [cytosol] + Pyridoxal [cytosol]
